A compound

Properties
- Formula: C9H10N2OR2

Reactions
- this compound + Reduced ferredoxin + Oxygen + H+ <=> N-Methyl-N'-phenylurea compound + Oxidized ferredoxin + Formaldehyde + H2O (R12673, EC 1.14.15.38)

Name of this compound: N,N-Dimethyl-N'-phenylurea compound
KEGG compound C22321

Comment
- Generic compound in reaction hierarchy
